MMP20 (Homo sapiens): relations recorded in Comparative Toxicogenomics Database

MMP20 is affected by aflatoxin B1 [PMID 27153756]; benzo[a]pyrene [PMID 27901495, 35870112]; valproic acid [PMID 28001369].